MNXR144764: protein synthesis reaction

Reaction: 10 a tRNACys (MNXM162355) + 2100 ADP (MNXM40333) + 20 a tRNAGln (MNXM71) + 49.4 Protein (MNXM733324) + 65 a tRNAAla (MNXM89576) + 100 a tRNAGly (MNXM90340) + 20 tRNAAsn (MNXM90665) + 20 a tRNAPro (MNXM90667) + 10 a tRNATyr (MNXM90668) + 15 a tRNAArg (MNXM90751) + 20 tRNAasp (MNXM90752) + 10 a tRNAPhe (MNXM90753) + 5 a tRNATrp (MNXM90755) + 5 a tRNAHis (MNXM90878) + 25 a tRNAIle (MNXM90879) + 35 a tRNALeu (MNXM90880) + 25 a tRNALys (MNXM90881) + 10 elongator tRNAMet (MNXM90882) + 25 a tRNAThr (MNXM90883) + 40 a tRNAVal (MNXM90885) + 20 a tRNAglu (MNXM90886) + 20 a tRNAser (MNXM91028) + 2100 phosphate (MNXM9) = 2100 ATP (MNXM3) + 10 L-Cysteinyl-tRNA(Cys) (MNXM729660) + 20 L-Aspartyl-tRNA(Asp) (MNXM730168) + 20 L-Glutamyl-tRNA-Glu (MNXM731037) + 20 L-Prolyl-tRNA(Pro) (MNXM732984) + 35 L-Leucyl-tRNA (MNXM739507) + 20 Asn-tRNA(Asn) (MNXM741178) + 100 Glycyl-tRNA(Gly) (MNXM741183) + 10 L-Phenylalanyl-tRNA(Phe) (MNXM741197) + 5 L-Tryptophanyl-tRNA(Trp) (MNXM741203) + 20 Gln-tRNA(Gln) (MNXM741207) + 10 L-Tyrosyl-tRNA(Tyr) (MNXM741216) + 5 L-Histidyl-tRNA(His) (MNXM741222) + 25 L-Isoleucyl-tRNA(Ile) (MNXM741226) + 15 L-Arginyl-tRNA (MNXM741231) + 25 L-Threonyl-tRNA(Thr) (MNXM741236) + 25 L-Lysyl-tRNA (MNXM741244) + 40 L-Valyl-tRNA(Val) (MNXM741267) + 65 L-Alanyl-tRNA (MNXM741305) + 10 L-Methionyl-tRNA (MNXM741324) + 20 L-Seryl-tRNA(Ser) (MNXM741353)
Not balanced or not checked.
Compounds:
- a tRNACys (MNXM162355; metacycM:CYS-tRNAs), C28H34N11O21P3*, charge -3, SMILES [*]OP(=O)([O-])OC[C@H]1O[C@@H](N2C=CC(N)=NC2=O)[C@H](O)[C@@H]1OP(=O)([O-])OC[C@H]1O[C@@H](N2C=CC(N)=NC2=O)[C@H](O)[C@@H]1OP(=O)([O-])OC[C@H]1O[C@@H](N2C=NC3=C(N)N=CN=C32)[C@H](O)[C@@H]1O
- ADP (MNXM40333; chebi:456216), C10H12N5O10P2, charge -3, SMILES NC1=NC=NC2=C1N=CN2[C@@H]1O[C@H](COP(=O)([O-])OP(=O)([O-])[O-])[C@@H](O)[C@H]1O
- a tRNAGln (MNXM71; metacycM:GLN-tRNAs), C28H34N11O21P3*, charge -3, SMILES [*]OP(=O)([O-])OC[C@H]1O[C@@H](N2C=CC(N)=NC2=O)[C@H](O)[C@@H]1OP(=O)([O-])OC[C@H]1O[C@@H](N2C=CC(N)=NC2=O)[C@H](O)[C@@H]1OP(=O)([O-])OC[C@H]1O[C@@H](N2C=NC3=C(N)N=CN=C32)[C@H](O)[C@@H]1O
- Protein (MNXM733324; seedM:cpd11463)
- a tRNAAla (MNXM89576; metacycM:ALA-tRNAs), C28H34N11O21P3*, charge -3, SMILES [*]OP(=O)([O-])OC[C@H]1O[C@@H](N2C=CC(N)=NC2=O)[C@H](O)[C@@H]1OP(=O)([O-])OC[C@H]1O[C@@H](N2C=CC(N)=NC2=O)[C@H](O)[C@@H]1OP(=O)([O-])OC[C@H]1O[C@@H](N2C=NC3=C(N)N=CN=C32)[C@H](O)[C@@H]1O
- a tRNAGly (MNXM90340; metacycM:GLY-tRNAs), C28H34N11O21P3*, charge -3, SMILES [*]OP(=O)([O-])OC[C@H]1O[C@@H](N2C=CC(N)=NC2=O)[C@H](O)[C@@H]1OP(=O)([O-])OC[C@H]1O[C@@H](N2C=CC(N)=NC2=O)[C@H](O)[C@@H]1OP(=O)([O-])OC[C@H]1O[C@@H](N2C=NC3=C(N)N=CN=C32)[C@H](O)[C@@H]1O
- tRNAAsn (MNXM90665; metacycM:ASN-tRNAs), C28H34N11O21P3*, charge -3, SMILES [*]OP(=O)([O-])OC[C@H]1O[C@@H](N2C=CC(N)=NC2=O)[C@H](O)[C@@H]1OP(=O)([O-])OC[C@H]1O[C@@H](N2C=CC(N)=NC2=O)[C@H](O)[C@@H]1OP(=O)([O-])OC[C@H]1O[C@@H](N2C=NC3=C(N)N=CN=C32)[C@H](O)[C@@H]1O
- a tRNAPro (MNXM90667; metacycM:PRO-tRNAs), C28H34N11O21P3*, charge -3, SMILES [*]OP(=O)([O-])OC[C@H]1O[C@@H](N2C=CC(N)=NC2=O)[C@H](O)[C@@H]1OP(=O)([O-])OC[C@H]1O[C@@H](N2C=CC(N)=NC2=O)[C@H](O)[C@@H]1OP(=O)([O-])OC[C@H]1O[C@@H](N2C=NC3=C(N)N=CN=C32)[C@H](O)[C@@H]1O
- a tRNATyr (MNXM90668; metacycM:TYR-tRNAs), C28H34N11O21P3*, charge -3, SMILES [*]OP(=O)([O-])OC[C@H]1O[C@@H](N2C=CC(N)=NC2=O)[C@H](O)[C@@H]1OP(=O)([O-])OC[C@H]1O[C@@H](N2C=CC(N)=NC2=O)[C@H](O)[C@@H]1OP(=O)([O-])OC[C@H]1O[C@@H](N2C=NC3=C(N)N=CN=C32)[C@H](O)[C@@H]1O
- a tRNAArg (MNXM90751; metacycM:ARG-tRNAs), C28H34N11O21P3*, charge -3, SMILES [*]OP(=O)([O-])OC[C@H]1O[C@@H](N2C=CC(N)=NC2=O)[C@H](O)[C@@H]1OP(=O)([O-])OC[C@H]1O[C@@H](N2C=CC(N)=NC2=O)[C@H](O)[C@@H]1OP(=O)([O-])OC[C@H]1O[C@@H](N2C=NC3=C(N)N=CN=C32)[C@H](O)[C@@H]1O
- tRNAasp (MNXM90752; metacycM:ASP-tRNAs), C28H34N11O21P3*, charge -3, SMILES [*]OP(=O)([O-])OC[C@H]1O[C@@H](N2C=CC(N)=NC2=O)[C@H](O)[C@@H]1OP(=O)([O-])OC[C@H]1O[C@@H](N2C=CC(N)=NC2=O)[C@H](O)[C@@H]1OP(=O)([O-])OC[C@H]1O[C@@H](N2C=NC3=C(N)N=CN=C32)[C@H](O)[C@@H]1O
- a tRNAPhe (MNXM90753; metacycM:PHE-tRNAs), C28H34N11O21P3*, charge -3, SMILES [*]OP(=O)([O-])OC[C@H]1O[C@@H](N2C=CC(N)=NC2=O)[C@H](O)[C@@H]1OP(=O)([O-])OC[C@H]1O[C@@H](N2C=CC(N)=NC2=O)[C@H](O)[C@@H]1OP(=O)([O-])OC[C@H]1O[C@@H](N2C=NC3=C(N)N=CN=C32)[C@H](O)[C@@H]1O
- a tRNATrp (MNXM90755; metacycM:TRP-tRNAs), C28H34N11O21P3*, charge -3, SMILES [*]OP(=O)([O-])OC[C@H]1O[C@@H](N2C=CC(N)=NC2=O)[C@H](O)[C@@H]1OP(=O)([O-])OC[C@H]1O[C@@H](N2C=CC(N)=NC2=O)[C@H](O)[C@@H]1OP(=O)([O-])OC[C@H]1O[C@@H](N2C=NC3=C(N)N=CN=C32)[C@H](O)[C@@H]1O
- a tRNAHis (MNXM90878; metacycM:HIS-tRNAs), C28H34N11O21P3*, charge -3, SMILES [*]OP(=O)([O-])OC[C@H]1O[C@@H](N2C=CC(N)=NC2=O)[C@H](O)[C@@H]1OP(=O)([O-])OC[C@H]1O[C@@H](N2C=CC(N)=NC2=O)[C@H](O)[C@@H]1OP(=O)([O-])OC[C@H]1O[C@@H](N2C=NC3=C(N)N=CN=C32)[C@H](O)[C@@H]1O
- a tRNAIle (MNXM90879; metacycM:ILE-tRNAs), C28H34N11O21P3*, charge -3, SMILES [*]OP(=O)([O-])OC[C@H]1O[C@@H](N2C=CC(N)=NC2=O)[C@H](O)[C@@H]1OP(=O)([O-])OC[C@H]1O[C@@H](N2C=CC(N)=NC2=O)[C@H](O)[C@@H]1OP(=O)([O-])OC[C@H]1O[C@@H](N2C=NC3=C(N)N=CN=C32)[C@H](O)[C@@H]1O
- a tRNALeu (MNXM90880; metacycM:LEU-tRNAs), C28H34N11O21P3*, charge -3, SMILES [*]OP(=O)([O-])OC[C@H]1O[C@@H](N2C=CC(N)=NC2=O)[C@H](O)[C@@H]1OP(=O)([O-])OC[C@H]1O[C@@H](N2C=CC(N)=NC2=O)[C@H](O)[C@@H]1OP(=O)([O-])OC[C@H]1O[C@@H](N2C=NC3=C(N)N=CN=C32)[C@H](O)[C@@H]1O
- a tRNALys (MNXM90881; metacycM:LYS-tRNAs), C28H34N11O21P3*, charge -3, SMILES [*]OP(=O)([O-])OC[C@H]1O[C@@H](N2C=CC(N)=NC2=O)[C@H](O)[C@@H]1OP(=O)([O-])OC[C@H]1O[C@@H](N2C=CC(N)=NC2=O)[C@H](O)[C@@H]1OP(=O)([O-])OC[C@H]1O[C@@H](N2C=NC3=C(N)N=CN=C32)[C@H](O)[C@@H]1O
- elongator tRNAMet (MNXM90882; metacycM:Elongation-tRNAMet), C28H34N11O21P3*, charge -3, SMILES [*]OP(=O)([O-])OC[C@H]1O[C@@H](N2C=CC(N)=NC2=O)[C@H](O)[C@@H]1OP(=O)([O-])OC[C@H]1O[C@@H](N2C=CC(N)=NC2=O)[C@H](O)[C@@H]1OP(=O)([O-])OC[C@H]1O[C@@H](N2C=NC3=C(N)N=CN=C32)[C@H](O)[C@@H]1O
- a tRNAThr (MNXM90883; metacycM:THR-tRNAs), C28H34N11O21P3*, charge -3, SMILES [*]OP(=O)([O-])OC[C@H]1O[C@@H](N2C=CC(N)=NC2=O)[C@H](O)[C@@H]1OP(=O)([O-])OC[C@H]1O[C@@H](N2C=CC(N)=NC2=O)[C@H](O)[C@@H]1OP(=O)([O-])OC[C@H]1O[C@@H](N2C=NC3=C(N)N=CN=C32)[C@H](O)[C@@H]1O
- a tRNAVal (MNXM90885; metacycM:VAL-tRNAs), C28H34N11O21P3*, charge -3, SMILES [*]OP(=O)([O-])OC[C@H]1O[C@@H](N2C=CC(N)=NC2=O)[C@H](O)[C@@H]1OP(=O)([O-])OC[C@H]1O[C@@H](N2C=CC(N)=NC2=O)[C@H](O)[C@@H]1OP(=O)([O-])OC[C@H]1O[C@@H](N2C=NC3=C(N)N=CN=C32)[C@H](O)[C@@H]1O
- a tRNAglu (MNXM90886; metacycM:GLT-tRNAs), C28H34N11O21P3*, charge -3, SMILES [*]OP(=O)([O-])OC[C@H]1O[C@@H](N2C=CC(N)=NC2=O)[C@H](O)[C@@H]1OP(=O)([O-])OC[C@H]1O[C@@H](N2C=CC(N)=NC2=O)[C@H](O)[C@@H]1OP(=O)([O-])OC[C@H]1O[C@@H](N2C=NC3=C(N)N=CN=C32)[C@H](O)[C@@H]1O
- a tRNAser (MNXM91028; metacycM:SER-tRNAs), C28H34N11O21P3*, charge -3, SMILES [*]OP(=O)([O-])OC[C@H]1O[C@@H](N2C=CC(N)=NC2=O)[C@H](O)[C@@H]1OP(=O)([O-])OC[C@H]1O[C@@H](N2C=CC(N)=NC2=O)[C@H](O)[C@@H]1OP(=O)([O-])OC[C@H]1O[C@@H](N2C=NC3=C(N)N=CN=C32)[C@H](O)[C@@H]1O
- phosphate (MNXM9; chebi:43474), HO4P, charge -2, SMILES [H]OP(=O)([O-])[O-]
- ATP (MNXM3; chebi:30616), C10H12N5O13P3, charge -4, SMILES NC1=NC=NC2=C1N=CN2[C@@H]1O[C@H](COP(=O)([O-])OP(=O)([O-])OP(=O)([O-])[O-])[C@@H](O)[C@H]1O
- L-Cysteinyl-tRNA(Cys) (MNXM729660; seedM:cpd12255)
- L-Aspartyl-tRNA(Asp) (MNXM730168; seedM:cpd12226)
- L-Glutamyl-tRNA-Glu (MNXM731037; seedM:cpd12227)
- L-Prolyl-tRNA(Pro) (MNXM732984; seedM:cpd12164)
- L-Leucyl-tRNA (MNXM739507; seedM:cpd12003)
- Asn-tRNA(Asn) (MNXM741178; seedM:cpd12313)
- Glycyl-tRNA(Gly) (MNXM741183; seedM:cpd12100)
- L-Phenylalanyl-tRNA(Phe) (MNXM741197; seedM:cpd12335)
- L-Tryptophanyl-tRNA(Trp) (MNXM741203; seedM:cpd12336)
- Gln-tRNA(Gln) (MNXM741207; seedM:cpd12060)
- L-Tyrosyl-tRNA(Tyr) (MNXM741216; seedM:cpd12194)
- L-Histidyl-tRNA(His) (MNXM741222; seedM:cpd12228)
- L-Isoleucyl-tRNA(Ile) (MNXM741226; seedM:cpd12256)
- L-Arginyl-tRNA (MNXM741231; seedM:cpd12036)
- L-Threonyl-tRNA(Thr) (MNXM741236; seedM:cpd12229)
- L-Lysyl-tRNA (MNXM741244; seedM:cpd01326)
- L-Valyl-tRNA(Val) (MNXM741267; seedM:cpd12133)
- L-Alanyl-tRNA (MNXM741305; seedM:cpd11770)
- L-Methionyl-tRNA (MNXM741324; seedM:cpd12105)
- L-Seryl-tRNA(Ser) (MNXM741353; seedM:cpd12132)

The same reaction in each source database:
- ModelSEED rxn12192 (protein synthesis reaction; PROTEINSYN-RXN): 4.2 ATP + 0.05 L-Lysyl-tRNA + 0.13 L-Alanyl-tRNA + 0.07 L-Leucyl-tRNA + 0.03 L-Arginyl-tRNA + 0.04 Gln-tRNA(Gln) + 0.2 Glycyl-tRNA(Gly) + 0.02 L-Methionyl-tRNA + 0.04 L-Seryl-tRNA(Ser) + 0.08 L-Valyl-tRNA(Val) + 0.04 L-Prolyl-tRNA(Pro) + 0.02 L-Tyrosyl-tRNA(Tyr) + 0.04 L-Aspartyl-tRNA(Asp) + 0.04 L-Glutamyl-tRNA-Glu + 0.01 L-Histidyl-tRNA(His) + 0.05 L-Threonyl-tRNA(Thr) + 0.02 L-Cysteinyl-tRNA(Cys) + 0.05 L-Isoleucyl-tRNA(Ile) + 0.04 Asn-tRNA(Asn) + 0.02 L-Phenylalanyl-tRNA(Phe) + 0.01 L-Tryptophanyl-tRNA(Trp) = 4.2 ADP + 4.2 Phosphate + 0.0988 Protein + 0.02 tRNA(Tyr) + 0.13 tRNA(Ala) + 0.03 tRNA(Arg) + 0.04 tRNA(Asn) + 0.04 tRNA(Asp) + 0.02 tRNA(Cys) + 0.04 tRNA(Gln) + 0.04 tRNA-Glu + 0.2 tRNA(Gly) + 0.01 tRNA(His) + 0.05 tRNA(Ile) + 0.07 tRNA(Leu) + 0.05 tRNA(Lys) + 0.02 tRNA(Met) + 0.02 tRNA(Phe) + 0.04 tRNA(Pro) + 0.04 tRNA(Ser) + 0.05 tRNA(Thr) + 0.01 tRNA(Trp) + 0.08 tRNA(Val)
